5,7,8-Trihydroxy-2-(4-hydroxyphenyl)-2,3-dihydro-4H-chromen-4-one
KEGG compound C22568

## Properties
Formula: C15H12O6
Exact mass: 288.0634
Mol weight: 288.25

## Reactions
Naringenin <=> 5,7,8-Trihydroxy-2-(4-hydroxyphenyl)-2,3-dihydro-4H-chromen-4-one (R13074)
5,7,8-Trihydroxy-2-(4-hydroxyphenyl)-2,3-dihydro-4H-chromen-4-one <=> (2E,4E)-2,4-Dihydroxy-4-[6-(4-hydroxyphenyl)-2,4-dioxodihydro-2H-pyran-3(4H)-ylidene]but-2-enoate (R13075)

## Pathways
Degradation of flavonoids (map00946)

## Cross-references
PubChem: 497619927
